TG11-77
Type: synthetic organic

Targets:
- DP1 receptor [PTGDR] (antagonist; pKB 5.1; human; PMID 31904232)
- EP2 receptor [PTGER2] (antagonist, selective; pKB 8.0; human; PMID 31904232)
- EP4 receptor [PTGER4] (antagonist; pKB 5.3; human; PMID 31904232)